OptFlux repository model iLB1027: Phosphoglycerolipid metabolism (part 1 of 2)
Organism: an organism that the file does not name
154 reactions and 23 genes.
The model file names no subsystems; reactions are grouped by the subsystem or pathway that their identifiers have in BiGG, VMH, KEGG or MetaCyc, so a group may be only a fragment of its pathway.

1. glycerol-3-phosphate: acyl-coa acyltransferase C20:5(5Z,8Z,11Z,14Z,17Z)
   Glycerol 3-phosphate + (5Z,8Z,11Z,14Z,17Z)-eicosapentaenoyl-CoA → 1-(5Z,8Z,11Z,14Z,17Z)-Eicosapentaenoyl-sn-glycerol-3-phosphate + CoA  (cytoplasm)
   Genes: G_300348

2. 1-5,8,11,14,17-Icosapentaenoyl-sn-glycerol-3-phosphate O-acyltransferase (C20:5(5Z,8Z,11Z,14Z,17Z)) (CoA Substrate)
   1-(5Z,8Z,11Z,14Z,17Z)-Eicosapentaenoyl-sn-glycerol-3-phosphate + (5Z,8Z,11Z,14Z,17Z)-eicosapentaenoyl-CoA → 1-5,8,11,14,17-eicosapentaenoyl-2-5,8,11,14,17-eicosapentaenoyl-sn-glycerol-3-phosphate + CoA  (cytoplasm)
   Genes: G_302778 or G_302917

3. Phosphatidate phosphatase (20:5(5Z,8Z,11Z,14Z,17Z)/20:5(5Z,8Z,11Z,14Z,17Z))
   1-5,8,11,14,17-eicosapentaenoyl-2-5,8,11,14,17-eicosapentaenoyl-sn-glycerol-3-phosphate + H2O → 1,2-Diacyl-sn-glycerol(20:5(5Z,8Z,11Z,14Z,17Z)/20:5(5Z,8Z,11Z,14Z,17Z)) + Phosphate  (cytoplasm)
   Genes: (G_309510 or G_302974) or G_311170

4. CDP-ethanolamine: diacylglycerol ethanolamine phosphotransferase (20:5(5Z,8Z,11Z,14Z,17Z)/20:5(5Z,8Z,11Z,14Z,17Z))
   1,2-Diacyl-sn-glycerol(20:5(5Z,8Z,11Z,14Z,17Z)/20:5(5Z,8Z,11Z,14Z,17Z)) + CDP-ethanolamine → CMP + H+ + Phosphatidylethanolamine(20:5(5Z,8Z,11Z,14Z,17Z)/20:5(5Z,8Z,11Z,14Z,17Z))  (cytoplasm)
   Genes: G_302316 or G_303599

5. CDP-choline: diacylglycerol choline phosphotransferase (20:5(5Z,8Z,11Z,14Z,17Z)/20:5(5Z,8Z,11Z,14Z,17Z))
   1,2-Diacyl-sn-glycerol(20:5(5Z,8Z,11Z,14Z,17Z)/20:5(5Z,8Z,11Z,14Z,17Z)) + CDP-choline → CMP + Phosphatidylcholine(20:5(5Z,8Z,11Z,14Z,17Z)/20:5(5Z,8Z,11Z,14Z,17Z)) + H+  (cytoplasm)
   Genes: G_302316 or G_303599

6. Diacylglycerol kinase(20:5(5Z,8Z,11Z,14Z,17Z)/20:5(5Z,8Z,11Z,14Z,17Z))
   ATP + 1,2-Diacyl-sn-glycerol(20:5(5Z,8Z,11Z,14Z,17Z)/20:5(5Z,8Z,11Z,14Z,17Z)) → ADP + H+ + 1-5,8,11,14,17-eicosapentaenoyl-2-5,8,11,14,17-eicosapentaenoyl-sn-glycerol-3-phosphate  (cytoplasm)
   Genes: G_306525

7. 1-5,8,11,14,17-Icosapentaenoyl-sn-glycerol-3-phosphate O-acyltransferase (C16:0) (CoA Substrate)
   Palmitoyl-CoA (C16:0) + 1-(5Z,8Z,11Z,14Z,17Z)-Eicosapentaenoyl-sn-glycerol-3-phosphate → 1-5,8,11,14,17-eicosapentaenoyl-2-hexadecanoyl-sn-glycerol-3-phosphate + CoA  (cytoplasm)
   Genes: G_302778 or G_302917

8. Phosphatidate phosphatase (20:5(5Z,8Z,11Z,14Z,17Z)/16:0)
   1-5,8,11,14,17-eicosapentaenoyl-2-hexadecanoyl-sn-glycerol-3-phosphate + H2O → Phosphate + 1,2-Diacyl-sn-glycerol(20:5(5Z,8Z,11Z,14Z,17Z)/16:0)  (cytoplasm)
   Genes: (G_309510 or G_302974) or G_311170

9. Diacylglycerol kinase(20:5(5Z,8Z,11Z,14Z,17Z)/16:0)
   ATP + 1,2-Diacyl-sn-glycerol(20:5(5Z,8Z,11Z,14Z,17Z)/16:0) → ADP + 1-5,8,11,14,17-eicosapentaenoyl-2-hexadecanoyl-sn-glycerol-3-phosphate + H+  (cytoplasm)
   Genes: G_306525

10. CDP-choline: diacylglycerol choline phosphotransferase (20:5(5Z,8Z,11Z,14Z,17Z)/16:0)
   1,2-Diacyl-sn-glycerol(20:5(5Z,8Z,11Z,14Z,17Z)/16:0) + CDP-choline → CMP + Phosphatidylcholine(20:5(5Z,8Z,11Z,14Z,17Z)/16:0) + H+  (cytoplasm)
   Genes: G_302316 or G_303599

11. 1-5,8,11,14,17-Icosapentaenoyl-sn-glycerol-3-phosphate O-acyltransferase (C14:0) (CoA Substrate)
   1-(5Z,8Z,11Z,14Z,17Z)-Eicosapentaenoyl-sn-glycerol-3-phosphate + Tetradecanoyl-CoA (C14:0) → 1-5,8,11,14,17-eicosapentaenoyl-2-tetradecanoyl-sn-glycerol-3-phosphate + CoA  (cytoplasm)
   Genes: G_302778 or G_302917

12. 1-5,8,11,14,17-Icosapentaenoyl-sn-glycerol-3-phosphate O-acyltransferase (C18:0) (CoA Substrate)
   Octadecanoyl-CoA + 1-(5Z,8Z,11Z,14Z,17Z)-Eicosapentaenoyl-sn-glycerol-3-phosphate → 1-5,8,11,14,17-eicosapentaenoyl-2-octadecanoyl-sn-glycerol-3-phosphate + CoA  (cytoplasm)
   Genes: G_302778 or G_302917

13. Phosphatidate phosphatase (20:5(5Z,8Z,11Z,14Z,17Z)/18:0)
   H2O + 1-5,8,11,14,17-eicosapentaenoyl-2-octadecanoyl-sn-glycerol-3-phosphate → Phosphate + 1,2-Diacyl-sn-glycerol(20:5(5Z,8Z,11Z,14Z,17Z)/18:0)  (cytoplasm)
   Genes: (G_309510 or G_302974) or G_311170

14. CDP-choline: diacylglycerol choline phosphotransferase (20:5(5Z,8Z,11Z,14Z,17Z)/18:0)
   1,2-Diacyl-sn-glycerol(20:5(5Z,8Z,11Z,14Z,17Z)/18:0) + CDP-choline → Phosphatidylcholine(20:5(5Z,8Z,11Z,14Z,17Z)/18:0) + CMP + H+  (cytoplasm)
   Genes: G_302316 or G_303599

15. Diacylglycerol kinase(20:5(5Z,8Z,11Z,14Z,17Z)/18:0)
   ATP + 1,2-Diacyl-sn-glycerol(20:5(5Z,8Z,11Z,14Z,17Z)/18:0) → ADP + H+ + 1-5,8,11,14,17-eicosapentaenoyl-2-octadecanoyl-sn-glycerol-3-phosphate  (cytoplasm)
   Genes: G_306525

16. 1-5,8,11,14,17-Icosapentaenoyl-sn-glycerol-3-phosphate O-acyltransferase (C16:1(9Z)) (CoA Substrate)
   (9Z)-hexadecenoyl-CoA + 1-(5Z,8Z,11Z,14Z,17Z)-Eicosapentaenoyl-sn-glycerol-3-phosphate → 1-5,8,11,14,17-eicosapentaenoyl-2-9-hexadecenoyl-sn-glycerol-3-phosphate + CoA  (cytoplasm)
   Genes: G_302778 or G_302917

17. Phosphatidate phosphatase (20:5(5Z,8Z,11Z,14Z,17Z)/16:1(9Z))
   H2O + 1-5,8,11,14,17-eicosapentaenoyl-2-9-hexadecenoyl-sn-glycerol-3-phosphate → 1,2-Diacyl-sn-glycerol(20:5(5Z,8Z,11Z,14Z,17Z)/16:1(9Z)) + Phosphate  (cytoplasm)
   Genes: (G_309510 or G_302974) or G_311170

18. CDP-choline: diacylglycerol choline phosphotransferase (20:5(5Z,8Z,11Z,14Z,17Z)/16:1(9Z))
   1,2-Diacyl-sn-glycerol(20:5(5Z,8Z,11Z,14Z,17Z)/16:1(9Z)) + CDP-choline → CMP + H+ + Phosphatidylcholine(20:5(5Z,8Z,11Z,14Z,17Z)/16:1(9Z))  (cytoplasm)
   Genes: G_302316 or G_303599

19. Diacylglycerol kinase(20:5(5Z,8Z,11Z,14Z,17Z)/16:1(9Z))
   ATP + 1,2-Diacyl-sn-glycerol(20:5(5Z,8Z,11Z,14Z,17Z)/16:1(9Z)) → ADP + H+ + 1-5,8,11,14,17-eicosapentaenoyl-2-9-hexadecenoyl-sn-glycerol-3-phosphate  (cytoplasm)
   Genes: G_306525

20. 1-5,8,11,14,17-Icosapentaenoyl-sn-glycerol-3-phosphate O-acyltransferase (C22:6(4Z,7Z,10Z,13Z,16Z,19Z)) (CoA Substrate)
   1-(5Z,8Z,11Z,14Z,17Z)-Eicosapentaenoyl-sn-glycerol-3-phosphate + (4Z,7Z,10Z,13Z,16Z,19Z)-docosahexaenoyl-CoA → 1-5,8,11,14,17-eicosapentaenoyl-2-4,7,10,13,16,19-docosahexaenoyl-sn-glycerol-3-phosphate + CoA  (cytoplasm)
   Genes: G_302778 or G_302917

21. Phosphatidate phosphatase (20:5(5Z,8Z,11Z,14Z,17Z)/22:6(4Z,7Z,10Z,13Z,16Z,19Z))
   1-5,8,11,14,17-eicosapentaenoyl-2-4,7,10,13,16,19-docosahexaenoyl-sn-glycerol-3-phosphate + H2O → Phosphate + 1,2-Diacyl-sn-glycerol(20:5(5Z,8Z,11Z,14Z,17Z)/22:6(4Z,7Z,10Z,13Z,16Z,19Z))  (cytoplasm)
   Genes: (G_309510 or G_302974) or G_311170

22. Diacylglycerol kinase(20:5(5Z,8Z,11Z,14Z,17Z)/22:6(4Z,7Z,10Z,13Z,16Z,19Z))
   ATP + 1,2-Diacyl-sn-glycerol(20:5(5Z,8Z,11Z,14Z,17Z)/22:6(4Z,7Z,10Z,13Z,16Z,19Z)) → ADP + H+ + 1-5,8,11,14,17-eicosapentaenoyl-2-4,7,10,13,16,19-docosahexaenoyl-sn-glycerol-3-phosphate  (cytoplasm)
   Genes: G_306525

23. CDP-choline: diacylglycerol choline phosphotransferase (20:5(5Z,8Z,11Z,14Z,17Z)/22:6(4Z,7Z,10Z,13Z,16Z,19Z))
   1,2-Diacyl-sn-glycerol(20:5(5Z,8Z,11Z,14Z,17Z)/22:6(4Z,7Z,10Z,13Z,16Z,19Z)) + CDP-choline → CMP + H+ + Phosphatidylcholine(20:5(5Z,8Z,11Z,14Z,17Z)/22:6(4Z,7Z,10Z,13Z,16Z,19Z))  (cytoplasm)
   Genes: G_302316 or G_303599

24. 1-5,8,11,14,17-Icosapentaenoyl-sn-glycerol-3-phosphate O-acyltransferase (C18:1(9Z)) (CoA Substrate)
   1-(5Z,8Z,11Z,14Z,17Z)-Eicosapentaenoyl-sn-glycerol-3-phosphate + (9Z)-octadecenoyl-CoA → 1-5,8,11,14,17-eicosapentaenoyl-2-9-octadecenoyl-sn-glycerol-3-phosphate + CoA  (cytoplasm)
   Genes: G_302778 or G_302917

25. Phosphatidate phosphatase (20:5(5Z,8Z,11Z,14Z,17Z)/18:1(9Z))
   1-5,8,11,14,17-eicosapentaenoyl-2-9-octadecenoyl-sn-glycerol-3-phosphate + H2O → Phosphate + 1,2-Diacyl-sn-glycerol(20:5(5Z,8Z,11Z,14Z,17Z)/18:1(9Z))  (cytoplasm)
   Genes: (G_309510 or G_302974) or G_311170

26. CDP-choline: diacylglycerol choline phosphotransferase (20:5(5Z,8Z,11Z,14Z,17Z)/18:1(9Z))
   1,2-Diacyl-sn-glycerol(20:5(5Z,8Z,11Z,14Z,17Z)/18:1(9Z)) + CDP-choline → CMP + H+ + Phosphatidylcholine(20:5(5Z,8Z,11Z,14Z,17Z)/18:1(9Z))  (cytoplasm)
   Genes: G_302316 or G_303599

27. Diacylglycerol kinase(20:5(5Z,8Z,11Z,14Z,17Z)/18:1(9Z))
   ATP + 1,2-Diacyl-sn-glycerol(20:5(5Z,8Z,11Z,14Z,17Z)/18:1(9Z)) → 1-5,8,11,14,17-eicosapentaenoyl-2-9-octadecenoyl-sn-glycerol-3-phosphate + ADP + H+  (cytoplasm)
   Genes: G_306525

28. 2-lysophosphatidylcholine O-acyl transferase (20:5(5Z,8Z,11Z,14Z,17Z)/18:1(9Z))
   1-20:5(5Z,8Z,11Z,14Z,17Z)-2-lysophosphatidylcholine + (9Z)-octadecenoyl-CoA → Phosphatidylcholine(20:5(5Z,8Z,11Z,14Z,17Z)/18:1(9Z)) + CoA  (cytoplasm)
   Genes: G_306112

29. Diacylglycerol kinase(18:2(9Z,12Z)/18:2(9Z,12Z))
   ATP + 1,2-Diacyl-sn-glycerol(18:2(9Z,12Z)/18:2(9Z,12Z)) → ADP + H+ + 1-9,12-octadecadienoyl-2-9,12-octadecadienoyl-sn-glycerol-3-phosphate  (cytoplasm)
   Genes: G_306525

30. Phosphatidylglycerol phosphate synthetase (16:1(9Z)/16:0) chloroplast
   Glycerol 3-phosphate + CDP-1,2-diacyl-sn-glycerol(16:1(9Z)/16:0) → Phosphatidylglycerophosphate(16:1(9Z)/16:0) + CMP + H+  (chloroplast)
   Genes: G_302837

31. Phosphatidylglycerol phosphate phosphatase (16:1(9Z)/16:0) chloroplast
   Phosphatidylglycerophosphate(16:1(9Z)/16:0) + H2O → Phosphatidylglycerol(16:1(9Z)/16:0) + Phosphate  (chloroplast)

32. phosphoethanolamine N-methyl transferase
   Ethanolamine phosphate + S-Adenosyl-L-methionine ⇌ H+ + S-Adenosyl-L-homocysteine + N-Methylethanolamine phosphate  (cytoplasm)
   Genes: G_305014

33. phosphoethanolamine N-dimethyl transferase
   N-Methylethanolamine phosphate + S-Adenosyl-L-methionine ⇌ H+ + S-Adenosyl-L-homocysteine + Phosphodimethylethanolamine  (cytoplasm)
   Genes: G_305014

34. phosphoethanolamine N-trimethyl transferase
   Phosphodimethylethanolamine + S-Adenosyl-L-methionine ⇌ H+ + S-Adenosyl-L-homocysteine + Choline phosphate  (cytoplasm)
   Genes: G_305014

35. glycerol-3-phosphate dehydrogenase (NAD)
   Ubiquinone-9 + Glycerol 3-phosphate ⇌ Dihydroxyacetone phosphate + Ubiquinol-9  (mitochondrion)
   Genes: G_304608

36. 2-lysophosphatidylcholine O-acyl transferase (16:1(9Z)/20:5(5Z,8Z,11Z,14Z,17Z))
   (5Z,8Z,11Z,14Z,17Z)-eicosapentaenoyl-CoA + 1-16:1(9Z)-2-lysophosphatidylcholine → Phosphatidylcholine(16:1(9Z)/20:5(5Z,8Z,11Z,14Z,17Z)) + CoA  (cytoplasm)
   Genes: G_306112

37. 2-lysophosphatidylcholine O-acyl transferase (16:1(9Z)/22:6(4Z,7Z,10Z,13Z,16Z,19Z))
   (4Z,7Z,10Z,13Z,16Z,19Z)-docosahexaenoyl-CoA + 1-16:1(9Z)-2-lysophosphatidylcholine → CoA + Phosphatidylcholine(16:1(9Z)/22:6(4Z,7Z,10Z,13Z,16Z,19Z))  (cytoplasm)
   Genes: G_306112

38. 2-lysophosphatidylcholine O-acyl transferase (18:2(9Z,12Z)/18:2(9Z,12Z))
   1-18:2(9Z,12Z)-2-lysophosphatidylcholine + (9Z,12Z)-octadecadienoyl-CoA → Phosphatidylcholine(18:2(9Z,12Z)/18:2(9Z,12Z)) + CoA  (cytoplasm)
   Genes: G_306112

39. 2-lysophosphatidylcholine O-acyl transferase (20:5(5Z,8Z,11Z,14Z,17Z)/18:2(9Z,12Z))
   1-20:5(5Z,8Z,11Z,14Z,17Z)-2-lysophosphatidylcholine + (9Z,12Z)-octadecadienoyl-CoA → Phosphatidylcholine(20:5(5Z,8Z,11Z,14Z,17Z)/18:2(9Z,12Z)) + CoA  (cytoplasm)
   Genes: G_306112

40. Phosphatidate phosphatase (16:1(9Z)/18:1(9Z))
   H2O + 1-9-hexadecenoyl-2-9-octadecenoyl-sn-glycerol-3-phosphate → Phosphate + 1,2-Diacyl-sn-glycerol(16:1(9Z)/18:1(9Z))  (chloroplast)
   Genes: G_304892

41. 2-lysophosphatidylcholine O-acyl transferase (16:1(9Z)/18:1(9Z))
   (9Z)-octadecenoyl-CoA + 1-16:1(9Z)-2-lysophosphatidylcholine → Phosphatidylcholine(16:1(9Z)/18:1(9Z)) + CoA  (cytoplasm)
   Genes: G_306112

42. glycerol-3-phosphate: acyl-coa acyltransferase C18:1(9Z)
   Glycerol 3-phosphate + (9Z)-octadecenoyl-CoA → 1-9-Octadecenoyl-sn-glycerol-3-phosphate + CoA  (cytoplasm)
   Genes: G_300348

43. 1-9-Octadecenoyl-sn-glycerol-3-phosphate O-acyltransferase (C18:0) (CoA Substrate)
   Octadecanoyl-CoA + 1-9-Octadecenoyl-sn-glycerol-3-phosphate → 1-9-octadecenoyl-2-octadecanoyl-sn-glycerol-3-phosphate + CoA  (cytoplasm)
   Genes: G_302778 or G_302917

44. Phosphatidate phosphatase (18:1(9Z)/18:0)
   1-9-octadecenoyl-2-octadecanoyl-sn-glycerol-3-phosphate + H2O → Phosphate + 1,2-Diacyl-sn-glycerol(18:1(9Z)/18:0)  (cytoplasm)
   Genes: (G_309510 or G_302974) or G_311170

45. Diacylglycerol kinase(18:1(9Z)/18:0)
   ATP + 1,2-Diacyl-sn-glycerol(18:1(9Z)/18:0) → ADP + H+ + 1-9-octadecenoyl-2-octadecanoyl-sn-glycerol-3-phosphate  (cytoplasm)
   Genes: G_306525

46. 1-9-Octadecenoyl-sn-glycerol-3-phosphate O-acyltransferase (C22:6(4Z,7Z,10Z,13Z,16Z,19Z)) (CoA Substrate)
   1-9-Octadecenoyl-sn-glycerol-3-phosphate + (4Z,7Z,10Z,13Z,16Z,19Z)-docosahexaenoyl-CoA → 1-9-octadecenoyl-2-4,7,10,13,16,19-docosahexaenoyl-sn-glycerol-3-phosphate + CoA  (cytoplasm)
   Genes: G_302778 or G_302917

47. Phosphatidate phosphatase (18:1(9Z)/22:6(4Z,7Z,10Z,13Z,16Z,19Z))
   1-9-octadecenoyl-2-4,7,10,13,16,19-docosahexaenoyl-sn-glycerol-3-phosphate + H2O → Phosphate + 1,2-Diacyl-sn-glycerol(18:1(9Z)/22:6(4Z,7Z,10Z,13Z,16Z,19Z))  (cytoplasm)
   Genes: (G_309510 or G_302974) or G_311170

48. Diacylglycerol kinase(18:1(9Z)/22:6(4Z,7Z,10Z,13Z,16Z,19Z))
   ATP + 1,2-Diacyl-sn-glycerol(18:1(9Z)/22:6(4Z,7Z,10Z,13Z,16Z,19Z)) → 1-9-octadecenoyl-2-4,7,10,13,16,19-docosahexaenoyl-sn-glycerol-3-phosphate + ADP + H+  (cytoplasm)
   Genes: G_306525

49. 1-9-Octadecenoyl-sn-glycerol-3-phosphate O-acyltransferase (C16:1(9Z)) (CoA Substrate)
   (9Z)-hexadecenoyl-CoA + 1-9-Octadecenoyl-sn-glycerol-3-phosphate → 1-9-octadecenoyl-2-9-hexadecenoyl-sn-glycerol-3-phosphate + CoA  (cytoplasm)
   Genes: G_302778 or G_302917

50. Phosphatidate phosphatase (18:1(9Z)/16:1(9Z))
   1-9-octadecenoyl-2-9-hexadecenoyl-sn-glycerol-3-phosphate + H2O → 1,2-Diacyl-sn-glycerol(18:1(9Z)/16:1(9Z)) + Phosphate  (cytoplasm)
   Genes: (G_309510 or G_302974) or G_311170

51. Diacylglycerol kinase(18:1(9Z)/16:1(9Z))
   ATP + 1,2-Diacyl-sn-glycerol(18:1(9Z)/16:1(9Z)) → ADP + H+ + 1-9-octadecenoyl-2-9-hexadecenoyl-sn-glycerol-3-phosphate  (cytoplasm)
   Genes: G_306525

52. 1-9-Octadecenoyl-sn-glycerol-3-phosphate O-acyltransferase (C14:0) (CoA Substrate)
   1-9-Octadecenoyl-sn-glycerol-3-phosphate + Tetradecanoyl-CoA (C14:0) → CoA + 1-9-octadecenoyl-2-tetradecanoyl-sn-glycerol-3-phosphate  (cytoplasm)
   Genes: G_302778 or G_302917

53. 1-9-Octadecenoyl-sn-glycerol-3-phosphate O-acyltransferase (C18:1(9Z)) (CoA Substrate)
   (9Z)-octadecenoyl-CoA + 1-9-Octadecenoyl-sn-glycerol-3-phosphate → 1-9-octadecenoyl-2-9-octadecenoyl-sn-glycerol-3-phosphate + CoA  (cytoplasm)
   Genes: G_302778 or G_302917

54. 1-9-Octadecenoyl-sn-glycerol-3-phosphate O-acyltransferase (C20:5(5Z,8Z,11Z,14Z,17Z)) (CoA Substrate)
   (5Z,8Z,11Z,14Z,17Z)-eicosapentaenoyl-CoA + 1-9-Octadecenoyl-sn-glycerol-3-phosphate → 1-9-octadecenoyl-2-5,8,11,14,17-eicosapentaenoyl-sn-glycerol-3-phosphate + CoA  (cytoplasm)
   Genes: G_302778 or G_302917

55. Phosphatidate phosphatase (18:1(9Z)/20:5(5Z,8Z,11Z,14Z,17Z))
   1-9-octadecenoyl-2-5,8,11,14,17-eicosapentaenoyl-sn-glycerol-3-phosphate + H2O → Phosphate + 1,2-Diacyl-sn-glycerol(18:1(9Z)/20:5(5Z,8Z,11Z,14Z,17Z))  (cytoplasm)
   Genes: (G_309510 or G_302974) or G_311170

56. Diacylglycerol kinase(18:1(9Z)/20:5(5Z,8Z,11Z,14Z,17Z))
   ATP + 1,2-Diacyl-sn-glycerol(18:1(9Z)/20:5(5Z,8Z,11Z,14Z,17Z)) → ADP + H+ + 1-9-octadecenoyl-2-5,8,11,14,17-eicosapentaenoyl-sn-glycerol-3-phosphate  (cytoplasm)
   Genes: G_306525

57. Lysophosphatidylethanolamine hydrolase (20:5(5Z,8Z,11Z,14Z,17Z))
   1-20:5(5Z,8Z,11Z,14Z,17Z)-2-lysophosphatidylethanolamine + H2O → H+ + (5Z,8Z,11Z,14Z,17Z)-eicosapentaenoic acid + sn-Glycero-3-phosphoethanolamine  (cytoplasm)
   Genes: G_301571 or G_310597

58. Lysophosphatidylcholine hydrolase (18:2(9Z,12Z))
   1-18:2(9Z,12Z)-2-lysophosphatidylcholine + H2O → H+ + (9Z,12Z)-octadecadienoate + sn-Glycero-3-phosphocholine  (cytoplasm)
   Genes: G_301571 or G_310597

59. Phosphatidate phosphatase (18:0/16:1(9Z))
   H2O + 1-octadecanoyl-2-9-hexadecenoyl-sn-glycerol-3-phosphate → Phosphate + 1,2-Diacyl-sn-glycerol(18:0/16:1(9Z))  (chloroplast)
   Genes: G_304892

60. glycerol-3-phosphate: acyl-coa acyltransferase C16:1(9Z)
   Glycerol 3-phosphate + (9Z)-hexadecenoyl-CoA → 1-9-Hexadecenoyl-sn-glycerol-3-phosphate + CoA  (cytoplasm)
   Genes: G_300348

61. 1-9-Hexadecenoyl-sn-glycerol-3-phosphate O-acyltransferase (C16:0) (CoA Substrate)
   Palmitoyl-CoA (C16:0) + 1-9-Hexadecenoyl-sn-glycerol-3-phosphate → 1-9-hexadecenoyl-2-hexadecanoyl-sn-glycerol-3-phosphate + CoA  (cytoplasm)
   Genes: G_302778 or G_302917

62. CDP-diacylglycerol synthase(16:1(9Z)/16:0)
   H+ + 1-9-hexadecenoyl-2-hexadecanoyl-sn-glycerol-3-phosphate + CTP → Diphosphate + CDP-1,2-diacyl-sn-glycerol(16:1(9Z)/16:0)  (cytoplasm)
   Genes: G_302094 or G_302363

63. CDP-diacylglycerol: myo-inositol 3-phosphatidyl transferase (16:1(9Z)/16:0)
   CDP-1,2-diacyl-sn-glycerol(16:1(9Z)/16:0) + myo-Inositol → CMP + H+ + phosphatidylinositol(16:1(9Z)/16:0)  (cytoplasm)
   Genes: G_300838

64. Phosphatidate phosphatase (16:1(9Z)/16:0)
   1-9-hexadecenoyl-2-hexadecanoyl-sn-glycerol-3-phosphate + H2O → 1,2-Diacyl-sn-glycerol(16:1(9Z)/16:0) + Phosphate  (cytoplasm)
   Genes: (G_309510 or G_302974) or G_311170

65. Diacylglycerol kinase(16:1(9Z)/16:0)
   ATP + 1,2-Diacyl-sn-glycerol(16:1(9Z)/16:0) → ADP + H+ + 1-9-hexadecenoyl-2-hexadecanoyl-sn-glycerol-3-phosphate  (cytoplasm)
   Genes: G_306525

66. CDP-choline: diacylglycerol choline phosphotransferase (16:1(9Z)/16:0)
   1,2-Diacyl-sn-glycerol(16:1(9Z)/16:0) + CDP-choline → CMP + H+ + Phosphatidylcholine(16:1(9Z)/16:0)  (cytoplasm)
   Genes: G_302316 or G_303599

67. 1-9-Hexadecenoyl-sn-glycerol-3-phosphate O-acyltransferase (C22:6(4Z,7Z,10Z,13Z,16Z,19Z)) (CoA Substrate)
   1-9-Hexadecenoyl-sn-glycerol-3-phosphate + (4Z,7Z,10Z,13Z,16Z,19Z)-docosahexaenoyl-CoA → 1-9-hexadecenoyl-2-4,7,10,13,16,19-docosahexaenoyl-sn-glycerol-3-phosphate + CoA  (cytoplasm)
   Genes: G_302778 or G_302917

68. Phosphatidate phosphatase (16:1(9Z)/22:6(4Z,7Z,10Z,13Z,16Z,19Z))
   1-9-hexadecenoyl-2-4,7,10,13,16,19-docosahexaenoyl-sn-glycerol-3-phosphate + H2O → Phosphate + 1,2-Diacyl-sn-glycerol(16:1(9Z)/22:6(4Z,7Z,10Z,13Z,16Z,19Z))  (cytoplasm)
   Genes: (G_309510 or G_302974) or G_311170

69. CDP-choline: diacylglycerol choline phosphotransferase (16:1(9Z)/22:6(4Z,7Z,10Z,13Z,16Z,19Z))
   CDP-choline + 1,2-Diacyl-sn-glycerol(16:1(9Z)/22:6(4Z,7Z,10Z,13Z,16Z,19Z)) → CMP + H+ + Phosphatidylcholine(16:1(9Z)/22:6(4Z,7Z,10Z,13Z,16Z,19Z))  (cytoplasm)
   Genes: G_302316 or G_303599

70. Diacylglycerol kinase(16:1(9Z)/22:6(4Z,7Z,10Z,13Z,16Z,19Z))
   ATP + 1,2-Diacyl-sn-glycerol(16:1(9Z)/22:6(4Z,7Z,10Z,13Z,16Z,19Z)) → ADP + H+ + 1-9-hexadecenoyl-2-4,7,10,13,16,19-docosahexaenoyl-sn-glycerol-3-phosphate  (cytoplasm)
   Genes: G_306525

71. 1-9-Hexadecenoyl-sn-glycerol-3-phosphate O-acyltransferase (C18:0) (CoA Substrate)
   Octadecanoyl-CoA + 1-9-Hexadecenoyl-sn-glycerol-3-phosphate → 1-9-hexadecenoyl-2-octadecanoyl-sn-glycerol-3-phosphate + CoA  (cytoplasm)
   Genes: G_302778 or G_302917

72. Phosphatidate phosphatase (16:1(9Z)/18:0)
   1-9-hexadecenoyl-2-octadecanoyl-sn-glycerol-3-phosphate + H2O → Phosphate + 1,2-Diacyl-sn-glycerol(16:1(9Z)/18:0)  (cytoplasm)
   Genes: (G_309510 or G_302974) or G_311170

73. CDP-choline: diacylglycerol choline phosphotransferase (16:1(9Z)/18:0)
   1,2-Diacyl-sn-glycerol(16:1(9Z)/18:0) + CDP-choline → CMP + H+ + Phosphatidylcholine(16:1(9Z)/18:0)  (cytoplasm)
   Genes: G_302316 or G_303599

74. Diacylglycerol kinase(16:1(9Z)/18:0)
   ATP + 1,2-Diacyl-sn-glycerol(16:1(9Z)/18:0) → ADP + H+ + 1-9-hexadecenoyl-2-octadecanoyl-sn-glycerol-3-phosphate  (cytoplasm)
   Genes: G_306525

75. 1-9-Hexadecenoyl-sn-glycerol-3-phosphate O-acyltransferase (C14:0) (CoA Substrate)
   Tetradecanoyl-CoA (C14:0) + 1-9-Hexadecenoyl-sn-glycerol-3-phosphate → 1-9-hexadecenoyl-2-tetradecanoyl-sn-glycerol-3-phosphate + CoA  (cytoplasm)
   Genes: G_302778 or G_302917

76. 1-9-Hexadecenoyl-sn-glycerol-3-phosphate O-acyltransferase (C20:5(5Z,8Z,11Z,14Z,17Z)) (CoA Substrate)
   (5Z,8Z,11Z,14Z,17Z)-eicosapentaenoyl-CoA + 1-9-Hexadecenoyl-sn-glycerol-3-phosphate → 1-9-hexadecenoyl-2-5,8,11,14,17-eicosapentaenoyl-sn-glycerol-3-phosphate + CoA  (cytoplasm)
   Genes: G_302778 or G_302917

77. Phosphatidate phosphatase (16:1(9Z)/20:5(5Z,8Z,11Z,14Z,17Z))
   1-9-hexadecenoyl-2-5,8,11,14,17-eicosapentaenoyl-sn-glycerol-3-phosphate + H2O → 1,2-Diacyl-sn-glycerol(16:1(9Z)/20:5(5Z,8Z,11Z,14Z,17Z)) + Phosphate  (cytoplasm)
   Genes: (G_309510 or G_302974) or G_311170

78. CDP-choline: diacylglycerol choline phosphotransferase (16:1(9Z)/20:5(5Z,8Z,11Z,14Z,17Z))
   1,2-Diacyl-sn-glycerol(16:1(9Z)/20:5(5Z,8Z,11Z,14Z,17Z)) + CDP-choline → CMP + H+ + Phosphatidylcholine(16:1(9Z)/20:5(5Z,8Z,11Z,14Z,17Z))  (cytoplasm)
   Genes: G_302316 or G_303599